Relations of Homo sapiens ZFYVE27 in Comparative Toxicogenomics Database, through Pathway Commons
Pathway Commons computed the links between genes from records about chemicals. Many just mean that two genes share a chemical or a treatment in the cited papers.

ZFYVE27 has its state changed by ABCB1 [PMID 25728017, 28903495]; ALAD [PMID 16341691, 19515364, 20510440, 28903495, 30025905, 30081045]; ALDH2 [PMID 28212632, 28903495]; BACH1 [PMID 28903495, 36096218]; GCLM [PMID 25728017, 28903495]; GSTT1 [PMID 25728017, 28903495]; HECTD4 [PMID 28212632, 28903495]; MT2A [PMID 22005883, 28903495]; MYL2 [PMID 28212632, 28903495]; SLC11A2 [PMID 25483413, 28903495]; SLC4A7 [PMID 17687451, 28903495]; STIM1 [PMID 24953315, 28903495]; TRPC1 [PMID 24953315, 28903495]; VDR [PMID 19515364, 20692022, 23433214, 28903495].
ZFYVE27 is affected by CGP 52608 [PMID 28238834]; Delta(9)-tetrahydrocannabinol [PMID 29691375]; N(alpha)-methyl-L-tryptophan [PMID 31054353]; acrolein [PMID 32699268]; alpha-pinene [PMID 32699268]; aristolochic acid A [PMID 33212167]; benzo[a]pyrene [PMID 27901495]; bisphenol A [PMID 31601247]; copper(II) sulfate [PMID 19549813]; doxorubicin [PMID 29803840]; fulvestrant [PMID 31601247]; gallic acid [PMID 34408198]; lead(0) [PMID 28903495]; ozone [PMID 32699268]; urethane [PMID 28818685]; volatile organic compound [PMID 32699268].
ZFYVE27 is in a complex with RORA.